Ortholog: THAP domain-containing protein 6
KEGG ortholog K23207
Symbol: THAP6

Functional classification
- KEGG Orthology (KO) > Brite Hierarchies > Protein families: genetic information processing > Chromosome and associated proteins
- Chromosome and associated proteins > Eukaryotic type > Gene silencing > Transposable elements

Genes in model organisms
- Homo sapiens (human): THAP6
- Rattus norvegicus (rat): Thap6
- Danio rerio (zebrafish): si:ch73-130a3.4

References
- Roussigne M et al. The THAP domain: a novel protein motif with similarity to the DNA-binding domain of P element transposase. Trends Biochem Sci 28:66-9 (2003) PMID:12575992
